Dopamine (part 2 of 2)
Rattus norvegicus, Comparative Toxicogenomics Database, MeSH D004298

- [Air Pollutants, Occupational results in increased dopamine metabolic process] which results in increased abundance of Dopamine, in Corpus Striatum (PMID 33141058)
- [Air Pollutants, Occupational results in increased dopamine metabolic process] which results in increased abundance of Dopamine, in Hippocampus (PMID 33141058)
- [Air Pollutants, Occupational results in increased dopamine metabolic process] which results in increased abundance of Dopamine, in Cerebellum (PMID 33141058)
- AM 251 inhibits the reaction [[1-(cyclohexylmethyl)-1H-indole-3-carboxylic acid 8-quinolinyl ester affects dopamine metabolic process] which results in increased abundance of Dopamine], in Nucleus Accumbens (PMID 26686391)
- astragaloside A affects the reaction [[bisphenol A affects dopamine metabolic process] which results in decreased abundance of Dopamine], in Hippocampus (PMID 33666843)
- astragaloside A inhibits the reaction [[bisphenol A affects dopamine metabolic process] which results in increased abundance of Dopamine], in Corpus Striatum (PMID 33666843)
- [bisphenol A affects dopamine metabolic process] which affects the abundance of Dopamine, in Brain (PMID 34505250)
- [bisphenol A affects dopamine metabolic process] which results in decreased abundance of Dopamine, in Prefrontal Cortex (PMID 33666843, 39617347)
- [bisphenol A affects dopamine metabolic process] which results in decreased abundance of Dopamine, in Hippocampus (PMID 33666843, 39617347)
- [bisphenol A affects dopamine metabolic process] which results in increased abundance of Dopamine, in Corpus Striatum (PMID 33666843)
- carbidopa, levodopa drug combination inhibits the reaction [[Rotenone affects dopamine metabolic process] which results in decreased abundance of Dopamine], in Brain (PMID 34042043)
- cerebrolysin inhibits the reaction [[Reserpine affects dopamine metabolic process] which results in decreased abundance of Dopamine], in Cerebral Cortex (PMID 33279466)
- cerebrolysin inhibits the reaction [[Reserpine affects dopamine metabolic process] which results in decreased abundance of Dopamine], in Hippocampus (PMID 33279466)
- [chan su affects dopamine metabolic process] which results in increased abundance of Dopamine, in Brain (PMID 27013094)
- Chloroquine inhibits the reaction [Venlafaxine Hydrochloride inhibits the reaction [[Rotenone affects dopamine metabolic process] which results in decreased abundance of Dopamine]], in Neostriatum (PMID 35104487)
- [Chlorpyrifos affects dopamine metabolic process] which results in decreased abundance of Dopamine, in Brain (PMID 32006337)
- [Chlorpyrifos affects dopamine metabolic process] which results in decreased abundance of Dopamine, in Corpus Striatum (PMID 29859868)
- Chlorpyrifos promotes the reaction [[cypermethrin affects dopamine metabolic process] which results in decreased abundance of Dopamine], in Brain (PMID 32006337)
- [cobaltous chloride results in increased dopamine metabolic process] which results in decreased abundance of Dopamine, in Hippocampus (PMID 30551423)
- Curcumin inhibits the reaction [[Rotenone affects dopamine metabolic process] which results in decreased abundance of Dopamine], in Brain (PMID 34042043)
- [cyhalothrin affects dopamine metabolic process] which results in decreased abundance of Dopamine, in Corpus Striatum (PMID 36126889)
- [cyhalothrin affects dopamine metabolic process] which results in decreased abundance of Dopamine, in Hippocampus (PMID 36126889)
- [cyhalothrin affects dopamine metabolic process] which results in decreased abundance of Dopamine, in Prefrontal Cortex (PMID 36126889)
- [cyhalothrin affects dopamine metabolic process] which results in decreased abundance of Dopamine, in Hypothalamus (PMID 36126889)
- [cyhalothrin affects dopamine metabolic process] which results in decreased abundance of Dopamine, in Mesencephalon (PMID 36126889)
- [cyhalothrin affects dopamine metabolic process] which results in decreased abundance of Dopamine metabolite, in Hippocampus (PMID 36126889)
- [cyhalothrin affects dopamine metabolic process] which results in decreased abundance of Dopamine metabolite, in Prefrontal Cortex (PMID 36126889)
- [cyhalothrin affects dopamine metabolic process] which results in decreased abundance of Dopamine metabolite, in Hypothalamus (PMID 36126889)
- [cyhalothrin affects dopamine metabolic process] which results in decreased abundance of Dopamine metabolite, in Mesencephalon (PMID 36126889)
- [cyhalothrin affects dopamine metabolic process] which results in decreased abundance of Dopamine metabolite, in Corpus Striatum (PMID 36126889)
- [[cyhalothrin affects dopamine metabolic process] which results in decreased abundance of Dopamine metabolite] which results in decreased abundance of 3,4-Dihydroxyphenylacetic Acid, in Hippocampus (PMID 36126889)
- [[cyhalothrin affects dopamine metabolic process] which results in decreased abundance of Dopamine metabolite] which results in decreased abundance of 3,4-Dihydroxyphenylacetic Acid, in Prefrontal Cortex (PMID 36126889)
- [[cyhalothrin affects dopamine metabolic process] which results in decreased abundance of Dopamine metabolite] which results in decreased abundance of 3,4-Dihydroxyphenylacetic Acid, in Hypothalamus (PMID 36126889)
- [[cyhalothrin affects dopamine metabolic process] which results in decreased abundance of Dopamine metabolite] which results in decreased abundance of 3,4-Dihydroxyphenylacetic Acid, in Mesencephalon (PMID 36126889)
- [[cyhalothrin affects dopamine metabolic process] which results in decreased abundance of Dopamine metabolite] which results in decreased abundance of 3,4-Dihydroxyphenylacetic Acid, in Corpus Striatum (PMID 36126889)
- [[cyhalothrin affects dopamine metabolic process] which results in decreased abundance of Dopamine metabolite] which results in decreased abundance of Homovanillic Acid, in Corpus Striatum (PMID 36126889)
- [[cyhalothrin affects dopamine metabolic process] which results in decreased abundance of Dopamine metabolite] which results in decreased abundance of Homovanillic Acid, in Hippocampus (PMID 36126889)
- [[cyhalothrin affects dopamine metabolic process] which results in decreased abundance of Dopamine metabolite] which results in decreased abundance of Homovanillic Acid, in Prefrontal Cortex (PMID 36126889)
- [[cyhalothrin affects dopamine metabolic process] which results in decreased abundance of Dopamine metabolite] which results in decreased abundance of Homovanillic Acid, in Hypothalamus (PMID 36126889)
- [[cyhalothrin affects dopamine metabolic process] which results in decreased abundance of Dopamine metabolite] which results in decreased abundance of Homovanillic Acid, in Mesencephalon (PMID 36126889)
- [cypermethrin affects dopamine metabolic process] which results in decreased abundance of Dopamine, in Brain (PMID 32006337)
- cypermethrin promotes the reaction [[Chlorpyrifos affects dopamine metabolic process] which results in decreased abundance of Dopamine], in Brain (PMID 32006337)
- Dabigatran inhibits the reaction [[Rotenone affects dopamine metabolic process] which results in decreased abundance of Dopamine], in Corpus Striatum (PMID 28585189)
- [Fenitrothion affects dopamine metabolic process] which results in increased abundance of Dopamine, in Fetus, Brain (PMID 32034696)
- [Fenitrothion results in increased dopamine metabolic process] which results in increased abundance of Dopamine, in Brain (PMID 31173782)
- [fenvalerate affects dopamine metabolic process] which results in decreased secretion of Dopamine, in PC12 Cells (PMID 31734597)
- Fluoxetine inhibits the reaction [[Reserpine affects dopamine metabolic process] which results in decreased abundance of Dopamine], in Cerebral Cortex (PMID 33279466)
- Fluoxetine inhibits the reaction [[Reserpine affects dopamine metabolic process] which results in decreased abundance of Dopamine], in Hippocampus (PMID 33279466)
- geraniol inhibits the reaction [[Streptozocin results in increased dopamine metabolic process] which results in decreased abundance of Dopamine], in Sciatic Nerve (PMID 24752916)
- geraniol inhibits the reaction [[Streptozocin results in increased dopamine metabolic process] which results in decreased abundance of Dopamine], in Corpus Striatum (PMID 24752916)
- Grape Seed Proanthocyanidins inhibits the reaction [[bisphenol A affects dopamine metabolic process] which affects the abundance of Dopamine], in Brain (PMID 34505250)
- [Indomethacin affects dopamine metabolic process] which results in decreased abundance of Dopamine, in Urine (PMID 36868495)
- Linseed Oil inhibits the reaction [[Streptozocin affects dopamine metabolic process] which results in increased abundance of Dopamine], in Brain (PMID 25669659)
- [MDMB-4en-PINACA affects dopamine metabolic process] which results in decreased abundance of Dopamine, in Brain (PMID 36528081)
- [N-(1-adamantyl)-1-(5-fluoropentyl)-1H-indazole-3-carboxamide affects dopamine metabolic process] which results in increased abundance of Dopamine, in Nucleus Accumbens (PMID 26686391)
- N(6)-cyclohexyladenosine inhibits the reaction [[3-nitropropionic acid affects dopamine metabolic process] which results in increased abundance of Dopamine], in Brain (PMID 36509115)
- [N-(adamantan-1-yl)-1-(5-fluoropentyl)-1H-indole-3-carboxamide affects dopamine metabolic process] which results in increased abundance of Dopamine, in Nucleus Accumbens (PMID 26686391)
- [Oxidopamine affects dopamine metabolic process] which results in decreased abundance of Dopamine, in Substantia Nigra (PMID 34302886)
- [Oxidopamine affects dopamine metabolic process] which results in decreased abundance of Dopamine, in Corpus Striatum (PMID 34302886)
- [Paraquat affects dopamine metabolic process] which results in decreased abundance of Dopamine, in Corpus Striatum (PMID 32060784)
- Paraquat promotes the reaction [[Zinc affects dopamine metabolic process] which results in decreased abundance of Dopamine], in Corpus Striatum (PMID 32060784)
- [Permethrin affects dopamine metabolic process] which results in decreased abundance of Dopamine, in Corpus Striatum (PMID 31175960)
- Plant Extracts inhibits the reaction [[cobaltous chloride results in increased dopamine metabolic process] which results in decreased abundance of Dopamine], in Hippocampus (PMID 30551423)
- [Plant Extracts results in increased dopamine metabolic process] which results in increased abundance of Dopamine, in Brain (PMID 30551423)
- Quercetin inhibits the reaction [[Fenitrothion affects dopamine metabolic process] which results in increased abundance of Dopamine], in Fetus, Brain (PMID 32034696)
- [Reserpine affects dopamine metabolic process] which results in decreased abundance of Dopamine, in Hippocampus (PMID 28212939, 33279466)
- [Reserpine affects dopamine metabolic process] which results in decreased abundance of Dopamine, in Cerebral Cortex (PMID 33279466)
- Resveratrol inhibits the reaction [[Oxidopamine affects dopamine metabolic process] which results in decreased abundance of Dopamine], in Substantia Nigra (PMID 34302886)
- Resveratrol inhibits the reaction [[Oxidopamine affects dopamine metabolic process] which results in decreased abundance of Dopamine], in Corpus Striatum (PMID 34302886)
- Roflumilast inhibits the reaction [[Rotenone affects dopamine metabolic process] which results in decreased abundance of Dopamine], in Corpus Striatum (PMID 36706892)
- [Rotenone affects dopamine metabolic process] which results in decreased abundance of Dopamine, in Brain (PMID 34042043)
- [Rotenone affects dopamine metabolic process] which results in decreased abundance of Dopamine, in Corpus Striatum (PMID 28585189, 32088201, 35187747)
- [Rotenone affects dopamine metabolic process] which results in decreased abundance of Dopamine, in Neostriatum (PMID 30408497, 35104487)
- Saponins affects the reaction [[bisphenol A affects dopamine metabolic process] which results in decreased abundance of Dopamine], in Prefrontal Cortex (PMID 33666843)
- Saponins inhibits the reaction [[bisphenol A affects dopamine metabolic process] which results in decreased abundance of Dopamine], in Hippocampus (PMID 33666843)
- Saponins inhibits the reaction [[bisphenol A affects dopamine metabolic process] which results in increased abundance of Dopamine], in Corpus Striatum (PMID 33666843)
- [Streptozocin affects dopamine metabolic process] which results in increased abundance of Dopamine, in Brain (PMID 25669659)
- [Streptozocin results in increased dopamine metabolic process] which results in decreased abundance of Dopamine, in Sciatic Nerve (PMID 24752916)
- [Streptozocin results in increased dopamine metabolic process] which results in decreased abundance of Dopamine, in Corpus Striatum (PMID 24752916)
- [Tartrazine affects dopamine metabolic process] which results in decreased abundance of Dopamine, in Brain (PMID 26190785)
- taxifolin inhibits the reaction [[Rotenone affects dopamine metabolic process] which results in decreased abundance of Dopamine], in Corpus Striatum (PMID 35187747)
- [titanium dioxide results in increased dopamine metabolic process] which results in decreased abundance of Dopamine, in Brain (PMID 34874108)
- Venlafaxine Hydrochloride inhibits the reaction [[Rotenone affects dopamine metabolic process] which results in decreased abundance of Dopamine], in Neostriatum (PMID 35104487)
- [Zinc affects dopamine metabolic process] which results in decreased abundance of Dopamine, in Corpus Striatum (PMID 32060784)
- Zinc promotes the reaction [[Paraquat affects dopamine metabolic process] which results in decreased abundance of Dopamine], in Corpus Striatum (PMID 32060784)
- ZM 241385 inhibits the reaction [[Rotenone affects dopamine metabolic process] which results in decreased abundance of Dopamine], in Brain (PMID 34042043)
- [Cannabidiol affects dopamine secretion] which results in decreased abundance of Dopamine, in Hypothalamus, Cell Line (PMID 31941059)
- [cannabigerol affects dopamine secretion] which results in decreased abundance of Dopamine, in Hypothalamus, Cell Line (PMID 31941059)
- astragaloside VI affects the reaction [[Corticosterone affects dopamine secretion, neurotransmission] which affects the secretion of Dopamine], in Brain (PMID 36559001)
- astragaloside VI inhibits the reaction [[Corticosterone results in decreased dopamine secretion, neurotransmission] which results in decreased secretion of Dopamine], in PC12 Cells (PMID 36559001)
- [N'-methylnicotinium results in decreased dopamine uptake] which results in decreased uptake of Dopamine, in Basal Ganglia, Cells, Cultured (PMID 1593921)
- [N-methylnicotinium results in decreased dopamine uptake] which results in decreased uptake of Dopamine, in Basal Ganglia, Cells, Cultured (PMID 1593921)
- [N-methylnornicotinium results in decreased dopamine uptake] which results in decreased uptake of Dopamine, in Basal Ganglia, Cells, Cultured (PMID 1593921)
- [Dopamine co-treated with Raclopride] results in decreased excitatory postsynaptic potential, in Neurons (PMID 18184795)
- Dopamine promotes the reaction [Raclopride inhibits the reaction [Cocaine results in decreased excitatory postsynaptic potential]], in Prefrontal Cortex, Neurons (PMID 18184795)
- Dopamine results in decreased excitatory postsynaptic potential, in Nucleus Accumbens, Neurons, Afferent, Synapses (PMID 8774428)
- Dopamine results in increased excitatory postsynaptic potential, in Prefrontal Cortex, Pyramidal Cells (PMID 10078993)
- Oxidopamine inhibits the reaction [Dopamine results in decreased excitatory postsynaptic potential], in Nucleus Accumbens, Neurons, Afferent, Synapses (PMID 8774428)
- Prazosin inhibits the reaction [Dopamine results in increased excitatory postsynaptic potential], in Prefrontal Cortex, Pyramidal Cells (PMID 10078993)
- SCH 23390 inhibits the reaction [Dopamine results in decreased excitatory postsynaptic potential], in Nucleus Accumbens, Neurons, Afferent, Synapses (PMID 8774428)
- Dopamine results in decreased glutathione transferase activity, in Mesencephalon, Dopaminergic Neurons, Cells, Cultured (PMID 34314733)
- Dopamine results in increased glycogen catabolic process, in Liver, Hepatocytes, Cells, Cultured (PMID 6105987)
- Butaclamol inhibits the reaction [Dopamine results in increased glycosylation], in Hippocampus (PMID 6148936)
- Dopamine results in increased glycosylation, in Hippocampus (PMID 6148936)
- Dopamine results in increased glycosylation, in Corpus Striatum (PMID 6148936)
- Dopamine results in increased glycosylation, in Neocortex (PMID 6148936)
- Flupenthixol inhibits the reaction [Dopamine results in increased glycosylation], in Hippocampus (PMID 6148936)
- Haloperidol inhibits the reaction [Dopamine results in increased glycosylation], in Hippocampus (PMID 6148936)
- Promazine inhibits the reaction [Dopamine results in increased glycosylation], in Hippocampus (PMID 6148936)
- Propranolol inhibits the reaction [Dopamine results in increased glycosylation], in Hippocampus (PMID 6148936)
- Dopamine deficiency inhibits the reaction [Oxidopamine results in increased microglial cell activation], in Substantia Nigra, Microglia (PMID 24486959)
- Dopamine deficiency results in decreased microglial cell activation, in Corpus Striatum, Microglia (PMID 24486959)
- Dopamine affects negative regulation of systemic arterial blood pressure, in Femoral Artery (PMID 6675575)
- [1-(3-chlorophenyl)biguanide affects neurotransmitter biosynthetic process] which results in increased abundance of Dopamine, in Hippocampus (PMID 21735137)
- [BESEB CDRI-08 affects neurotransmitter biosynthetic process] which results in decreased abundance of Dopamine, in Hippocampus (PMID 21735137)
- BESEB CDRI-08 inhibits the reaction [[1-(3-chlorophenyl)biguanide affects neurotransmitter biosynthetic process] which results in decreased abundance of Dopamine], in Hippocampus (PMID 21735137)
- [Aluminum Chloride results in increased neurotransmitter metabolic process] which results in decreased abundance of Dopamine, in Brain (PMID 35526705)
- [Aluminum Chloride results in increased neurotransmitter metabolic process] which results in decreased abundance of Dopamine, in Hippocampus (PMID 36447373)
- [Doxorubicin results in increased neurotransmitter metabolic process] which results in decreased abundance of Dopamine, in Prosencephalon (PMID 28815802)
- Ellagic Acid inhibits the reaction [[Doxorubicin results in increased neurotransmitter metabolic process] which results in decreased abundance of Dopamine], in Prosencephalon (PMID 28815802)
- linalool inhibits the reaction [[Methamphetamine affects neurotransmitter metabolic process] which results in increased abundance of Dopamine], in Hypothalamus (PMID 37729970)
- Melatonin inhibits the reaction [[Aluminum Chloride results in increased neurotransmitter metabolic process] which results in decreased abundance of Dopamine], in Brain (PMID 35526705)
- Melatonin promotes the reaction [Zinc Sulfate inhibits the reaction [[Aluminum Chloride results in increased neurotransmitter metabolic process] which results in decreased abundance of Dopamine]], in Brain (PMID 35526705)
- [Methamphetamine affects neurotransmitter metabolic process] which results in increased abundance of Dopamine, in Hypothalamus (PMID 37729970)
- [propionic acid affects neurotransmitter metabolic process] which results in decreased abundance of Dopamine, in Brain (PMID 33906504)
- purmorphamine inhibits the reaction [[propionic acid affects neurotransmitter metabolic process] which results in decreased abundance of Dopamine], in Brain (PMID 33906504)
- Rosmarinic Acid inhibits the reaction [[Doxorubicin results in increased neurotransmitter metabolic process] which results in decreased abundance of Dopamine], in Prosencephalon (PMID 28815802)
- Zinc Sulfate inhibits the reaction [[Aluminum Chloride results in increased neurotransmitter metabolic process] which results in decreased abundance of Dopamine], in Brain (PMID 35526705)
- Zinc Sulfate promotes the reaction [Melatonin inhibits the reaction [[Aluminum Chloride results in increased neurotransmitter metabolic process] which results in decreased abundance of Dopamine]], in Brain (PMID 35526705)
- [Atrazine results in decreased positive regulation of dopamine biosynthetic process] which results in decreased abundance of Dopamine, in Corpus Striatum (PMID 26331294)
- [Atrazine results in increased positive regulation of dopamine metabolic process] which results in decreased abundance of Dopamine, in Corpus Striatum (PMID 28341570)
- Dopamine deficiency inhibits the reaction [Oxidopamine results in increased positive regulation of macrophage chemotaxis], in Substantia Nigra, Macrophages (PMID 24486959)
- Dopamine deficiency results in decreased positive regulation of macrophage chemotaxis, in Corpus Striatum, Macrophages (PMID 24486959)
- Dopamine results in increased positive regulation of neuronal action potential, in Cerebral Cortex, Neurons, Cells, Cultured (PMID 29596924)
- [1-Methyl-4-phenylpyridinium results in increased positive regulation of neuron death] which results in decreased abundance of Dopamine, in Corpus Striatum, Dopaminergic Neurons (PMID 31351185)
- IL17A protein promotes the reaction [[1-Methyl-4-phenylpyridinium results in increased positive regulation of neuron death] which results in decreased abundance of Dopamine], in Corpus Striatum, Dopaminergic Neurons (PMID 31351185)
- [(3R)-((2,3-dihydro-5-methyl-3-((4-morpholinyl)methyl)pyrrolo-(1,2,3-de)-1,4-benzoxazin-6-yl)(1-naphthalenyl))methanone results in increased positive regulation of transmission of nerve impulse] which results in increased abundance of Dopamine, in Nucleus Accumbens (PMID 26388146)
- [Dronabinol inhibits the reaction [(3R)-((2,3-dihydro-5-methyl-3-((4-morpholinyl)methyl)pyrrolo-(1,2,3-de)-1,4-benzoxazin-6-yl)(1-naphthalenyl))methanone results in increased positive regulation of transmission of nerve impulse]] which results in increased abundance of Dopamine, in Nucleus Accumbens (PMID 26388146)
- Dopamine affects regulation of blood pressure, in Femoral Artery (PMID 6675575)
- Dopamine results in increased regulation of blood pressure, in Cardiovascular System (PMID 2986993, 3001267)
- KNG1 protein affects the reaction [Dopamine affects regulation of blood pressure], in Femoral Artery (PMID 6675575)
- Dopamine analog affects regulation of cytochrome-c oxidase activity, in Liver, Mitochondria, Liver (PMID 27026709)
- [Chlorpyrifos results in decreased regulation of dopamine metabolic process] which results in decreased abundance of Dopamine (PMID 26297601)
- [Diquat affects regulation of dopamine metabolic process] which results in decreased abundance of Dopamine, in PC12 Cells (PMID 29484840)
- [Paraquat affects regulation of dopamine metabolic process] which results in decreased abundance of Dopamine, in Pars Compacta (PMID 25947082)
- [Rotenone affects regulation of dopamine metabolic process] which results in decreased abundance of Dopamine, in Corpus Striatum (PMID 25446674, 25502462)
- saxagliptin inhibits the reaction [[Rotenone affects regulation of dopamine metabolic process] which results in decreased abundance of Dopamine], in Corpus Striatum (PMID 25446674)
- Ursodeoxycholic Acid inhibits the reaction [[Rotenone affects regulation of dopamine metabolic process] which results in decreased abundance of Dopamine], in Corpus Striatum (PMID 25502462)
- Dopamine results in increased regulation of heart rate, in Heart (PMID 3001267)
- Dopamine results in increased vasodilation, in Lung, Blood Vessels (PMID 9751225)
- Mecamylamine inhibits the reaction [Nicotine promotes the reaction [Dopamine results in increased vasodilation]], in Lung, Blood Vessels (PMID 9751225)
- Nicotine promotes the reaction [Dopamine results in increased vasodilation], in Lung, Blood Vessels (PMID 9751225)
